A lipid-related gene of Arabidopsis thaliana (LIPID MAPS Proteome Database).

EC Number: 2.7.8.5
Summary: Encodes a phosphatidylglycerolphosphate synthase.
Biophysicochemical Properties: Kinetic parameters: KM=62 uM for glycerol-3-phosphate {ECO:0000269 PubMed:11741606}; KM=17 uM for CDP-dipalmitoylglycerol {ECO:0000269 PubMed:11741606}; pH dependence: Optimum pH is 8.5. {ECO:0000269 PubMed:11741606};
Catalytic Activity: CDP-diacylglycerol + sn-glycerol 3-phosphate = CMP + 3(3-sn-phosphatidyl)-sn-glycerol 1-phosphate. {ECO:0000269 PubMed:11741606}.
Cofactor: Name=Mn(2+); Xref=ChEBI:CHEBI:29035; Evidence={ECO:0000269 PubMed:11741606};
Function: This protein catalyzes the committed step to the synthesis of the acidic phospholipids. {ECO:0000269 PubMed:11741606}.
Pathway: Phospholipid metabolism; phosphatidylglycerol biosynthesis; phosphatidylglycerol from CDP-diacylglycerol: step 1/2.
Similarity: Belongs to the CDP-alcohol phosphatidyltransferase class-I family. {ECO:0000305}.
Subcellular Location: Microsome membrane {ECO:0000305 PubMed:11741606}; Multi-pass membrane protein {ECO:0000305}.
KEGG pathways: Glycerophospholipid metabolism; Metabolic pathways
BioCyc pathways: phosphatidylglycerol biosynthesis II (non-plastidic); phosphatidylglycerol biosynthesis I (plastidic)
GO function: CDP-diacylglycerol-glycerol-3-phosphate 3-phosphatidyltransferase activity (IDA); manganese ion binding (IDA)
GO process: phosphatidylglycerol biosynthetic process (IEA)
GO component: chloroplast envelope (IDA); endoplasmic reticulum (IEA); integral component of membrane (IEA); intracellular membrane-bounded organelle (IDA)
Domains: CDP-alcohol phosphatidyltransferase; CDP-diacylglycerol--glycerol-3-phosphate 3-phosphatidyltransferase

Name of this entry: PGPS2, phosphatidylglycerolphosphate synthase 2 (Arabidopsis thaliana).